# Patent Blue Predicted Metabolism Pathway (PW176475)

Organism: Homo sapiens
Category: Metabolic

## Proteins
Cytochrome P450 3A4 (CYP3A4, P08684)

## Compounds and other labels in the diagram
Liver

## Summary
Metabolites of Patent Blue are predicted with biotransformer.

## References
PMID 35536252